Ortholog: TRAP-type transport system periplasmic protein
KEGG ortholog K11688
Symbol: dctP, yiaO

## Pathways
Two-component system (map02020)

## Functional classification
KEGG Orthology (KO) > Brite Hierarchies > Protein families: signaling and cellular processes > Transporters
Transporters > Other transporters > Electrochemical potential-driven transporters

## Genes in model organisms
Escherichia coli K-12 MG1655: yiaO
Bacillus subtilis subsp. subtilis 168: dctB
Pseudomonas aeruginosa PAO1: PA0884, PA4616, PA5167
Synechocystis sp. PCC 6803: slr1962

## Cross-references
COG: COG1638 COG4663
TC: 2.A.56.1 2.A.56.2 2.A.56.3

## References
Forward JA et al. TRAP transporters: a new family of periplasmic solute transport systems encoded by the dctPQM genes of Rhodobacter capsulatus and by homologs in diverse gram-negative bacteria. J Bacteriol 179:5482-93 (1997) PMID:9287004
Plantinga TH et al. Functional characterization of the Escherichia coli K-12 yiaMNO transport protein genes. Mol Membr Biol 21:51-7 (2004) doi:10.1080/09687680310001607369
Thomas GH et al. Novel ligands for the extracellular solute receptors of two bacterial TRAP transporters. Microbiology 152:187-98 (2006) doi:10.1099/mic.0.28334-0
